Palmitic Acid (part 2 of 8)
Homo sapiens, Comparative Toxicogenomics Database, MeSH D019308

- Palmitic Acid promotes the reaction [Flecainide results in increased activity of CASP7 protein] (PMID 22700542)
- Palmitic Acid promotes the reaction [Fluoxetine results in increased activity of CASP7 protein] (PMID 22700542)
- Palmitic Acid promotes the reaction [Fluvoxamine results in increased activity of CASP7 protein] (PMID 22700542)
- Palmitic Acid promotes the reaction [Imipramine results in increased activity of CASP7 protein] (PMID 22700542)
- Palmitic Acid promotes the reaction [Loratadine results in increased activity of CASP7 protein] (PMID 22700542)
- Palmitic Acid promotes the reaction [Mitoxantrone results in increased activity of CASP7 protein] (PMID 22700542)
- Palmitic Acid promotes the reaction [nefazodone results in increased activity of CASP7 protein] (PMID 22700542)
- Palmitic Acid promotes the reaction [Nimodipine results in increased activity of CASP7 protein] (PMID 22700542)
- Palmitic Acid promotes the reaction [Nortriptyline results in increased activity of CASP7 protein] (PMID 22700542)
- Palmitic Acid promotes the reaction [Phentolamine results in increased activity of CASP7 protein] (PMID 22700542)
- Palmitic Acid promotes the reaction [Pyrimethamine results in increased activity of CASP7 protein] (PMID 22700542)
- Palmitic Acid promotes the reaction [Riluzole results in increased activity of CASP7 protein] (PMID 22700542)
- Palmitic Acid promotes the reaction [Risperidone results in increased activity of CASP7 protein] (PMID 22700542)
- Palmitic Acid promotes the reaction [Spironolactone results in increased activity of CASP7 protein] (PMID 22700542)
- Palmitic Acid promotes the reaction [Ticlopidine results in increased activity of CASP7 protein] (PMID 22700542)
- Palmitic Acid promotes the reaction [Troglitazone results in increased activity of CASP7 protein] (PMID 22700542)
- Palmitic Acid promotes the reaction [zileuton results in increased activity of CASP7 protein] (PMID 22700542)
- 3-N-1(spermine)-7, 24-dihydroxy-5-cholestane 24-sulfate inhibits the reaction [[Palmitic Acid co-treated with Oleic Acid] results in increased expression of CASP9 mRNA] (PMID 32369900)
- [Palmitic Acid co-treated with Oleic Acid] results in increased expression of CASP9 mRNA (PMID 32369900)
- [[Cadmium Chloride results in increased abundance of Cadmium] which co-treated with Palmitic Acid] results in decreased expression of CAT mRNA (PMID 39296152)
- [Palmitic Acid co-treated with Arsenic] affects the expression of CAT mRNA (PMID 33736254)
- [Palmitic Acid co-treated with Oleic Acid co-treated with TNF protein] affects the expression of CAT mRNA (PMID 30547786)
- [Palmitic Acid co-treated with Oleic Acid] affects the expression of CAV2 mRNA (PMID 30547786)
- 2-(2,6-dimethyl-4-(3-(4-(methylthio)phenyl)-3-oxo-1-propenyl)phenoxyl)-2-methylpropanoic acid inhibits the reaction [[osteum co-treated with Palmitic Acid co-treated with Glucose co-treated with INS protein co-treated with TNF protein co-treated with IL1B protein co-treated with TNF protein] results in increased secretion of CCL2 protein] (PMID 32613381)
- Bezafibrate inhibits the reaction [[osteum co-treated with Palmitic Acid co-treated with Glucose co-treated with INS protein co-treated with TNF protein co-treated with IL1B protein co-treated with TNF protein] results in increased secretion of CCL2 protein] (PMID 32613381)
- Fenofibrate inhibits the reaction [[osteum co-treated with Palmitic Acid co-treated with Glucose co-treated with INS protein co-treated with TNF protein co-treated with IL1B protein co-treated with TNF protein] results in increased secretion of CCL2 protein] (PMID 32613381)
- lanifibranor inhibits the reaction [[osteum co-treated with Palmitic Acid co-treated with Glucose co-treated with INS protein co-treated with TNF protein co-treated with IL1B protein co-treated with TNF protein] results in increased secretion of CCL2 protein] (PMID 32613381)
- [osteum co-treated with Palmitic Acid co-treated with Glucose co-treated with INS protein co-treated with TNF protein co-treated with IL1B protein co-treated with TNF protein] results in increased expression of CCL2 mRNA (PMID 32613381)
- [osteum co-treated with Palmitic Acid co-treated with Glucose co-treated with INS protein co-treated with TNF protein co-treated with IL1B protein co-treated with TNF protein] results in increased secretion of CCL2 protein (PMID 32613381)
- Pioglitazone inhibits the reaction [[osteum co-treated with Palmitic Acid co-treated with Glucose co-treated with INS protein co-treated with TNF protein co-treated with IL1B protein co-treated with TNF protein] results in increased secretion of CCL2 protein] (PMID 32613381)
- (R)-2-(3-((benzoxazol-2-yl-d4 (3-(4-methoxyphenoxy-d7)propyl)amino)methyl)phenoxy) butanoic acid inhibits the reaction [[osteum co-treated with Palmitic Acid co-treated with Glucose co-treated with INS protein co-treated with TNF protein co-treated with IL1B protein co-treated with TNF protein] results in increased secretion of CCL2 protein] (PMID 32613381)
- Rosiglitazone inhibits the reaction [[osteum co-treated with Palmitic Acid co-treated with Glucose co-treated with INS protein co-treated with TNF protein co-treated with IL1B protein co-treated with TNF protein] results in increased secretion of CCL2 protein] (PMID 32613381)
- saroglitazar inhibits the reaction [[osteum co-treated with Palmitic Acid co-treated with Glucose co-treated with INS protein co-treated with TNF protein co-treated with IL1B protein co-treated with TNF protein] results in increased secretion of CCL2 protein] (PMID 32613381)
- AICA ribonucleotide inhibits the reaction [Palmitic Acid results in increased expression of CCL3 mRNA] (PMID 21745629)
- Bezafibrate inhibits the reaction [Palmitic Acid results in increased expression of CCL3 mRNA] (PMID 21745629)
- Capsaicin inhibits the reaction [Palmitic Acid results in increased expression of CCL3 mRNA] (PMID 21745629)
- N-(3-methoxyphenyl)-4-chlorocinnamanilide inhibits the reaction [Capsaicin inhibits the reaction [Palmitic Acid results in increased expression of CCL3 mRNA]] (PMID 21745629)
- [osteum co-treated with Palmitic Acid co-treated with Glucose co-treated with INS protein co-treated with TNF protein co-treated with IL1B protein co-treated with TNF protein] results in increased expression of CCL5 mRNA (PMID 32613381)
- 2-(2,6-dimethyl-4-(3-(4-(methylthio)phenyl)-3-oxo-1-propenyl)phenoxyl)-2-methylpropanoic acid inhibits the reaction [[osteum co-treated with Palmitic Acid co-treated with Glucose co-treated with INS protein co-treated with TNF protein co-treated with IL1B protein co-treated with TNF protein] results in decreased expression of CD36 mRNA] (PMID 32613381)
- Coptidis rhizoma extract inhibits the reaction [[Oleic Acid co-treated with Palmitic Acid] results in increased expression of CD36 mRNA] (PMID 38103844)
- Fenofibrate inhibits the reaction [[osteum co-treated with Palmitic Acid co-treated with Glucose co-treated with INS protein co-treated with TNF protein co-treated with IL1B protein co-treated with TNF protein] results in decreased expression of CD36 mRNA] (PMID 32613381)
- isosilybin inhibits the reaction [[Oleic Acid co-treated with Palmitic Acid] results in increased expression of CD36 mRNA] (PMID 36347319)
- lanifibranor inhibits the reaction [[osteum co-treated with Palmitic Acid co-treated with Glucose co-treated with INS protein co-treated with TNF protein co-treated with IL1B protein co-treated with TNF protein] results in decreased expression of CD36 mRNA] (PMID 32613381)
- [Oleic Acid co-treated with Palmitic Acid] results in increased expression of CD36 mRNA (PMID 36347319, 38103844)
- [osteum co-treated with Palmitic Acid co-treated with Glucose co-treated with INS protein co-treated with TNF protein co-treated with IL1B protein co-treated with TNF protein] results in decreased expression of CD36 mRNA (PMID 32613381)
- Pioglitazone inhibits the reaction [[osteum co-treated with Palmitic Acid co-treated with Glucose co-treated with INS protein co-treated with TNF protein co-treated with IL1B protein co-treated with TNF protein] results in decreased expression of CD36 mRNA] (PMID 32613381)
- (R)-2-(3-((benzoxazol-2-yl-d4 (3-(4-methoxyphenoxy-d7)propyl)amino)methyl)phenoxy) butanoic acid inhibits the reaction [[osteum co-treated with Palmitic Acid co-treated with Glucose co-treated with INS protein co-treated with TNF protein co-treated with IL1B protein co-treated with TNF protein] results in decreased expression of CD36 mRNA] (PMID 32613381)
- Rosiglitazone inhibits the reaction [[osteum co-treated with Palmitic Acid co-treated with Glucose co-treated with INS protein co-treated with TNF protein co-treated with IL1B protein co-treated with TNF protein] results in decreased expression of CD36 mRNA] (PMID 32613381)
- saroglitazar inhibits the reaction [[osteum co-treated with Palmitic Acid co-treated with Glucose co-treated with INS protein co-treated with TNF protein co-treated with IL1B protein co-treated with TNF protein] results in decreased expression of CD36 mRNA] (PMID 32613381)
- 3-N-1(spermine)-7, 24-dihydroxy-5-cholestane 24-sulfate inhibits the reaction [[Palmitic Acid co-treated with Oleic Acid] results in increased expression of CDKN1A mRNA] (PMID 32369900)
- [Cyclosporine co-treated with Palmitic Acid] results in decreased expression of CDKN1A protein (PMID 40023272)
- [Palmitic Acid co-treated with Glucose] results in increased expression of CDKN1A mRNA (PMID 24451382)
- [Palmitic Acid co-treated with Oleic Acid] results in increased expression of CDKN1A mRNA (PMID 32369900)
- SIRT1 protein mutant form inhibits the reaction [[Palmitic Acid co-treated with Glucose] results in increased expression of CDKN1A mRNA] (PMID 24451382)
- Cyclosporine inhibits the reaction [Palmitic Acid results in increased expression of CDKN2A protein] (PMID 40023272)
- [Palmitic Acid co-treated with Oleic Acid co-treated with TNF protein] results in increased expression of CIDEC protein (PMID 30547786)
- [Palmitic Acid co-treated with Oleic Acid] results in increased expression of CIDEC mRNA (PMID 30547786)
- [Oleic Acid co-treated with Palmitic Acid] results in decreased expression of COL1A1 mRNA (PMID 26187275)
- [Glucose co-treated with Palmitic Acid] results in decreased expression of COX4I1 mRNA (PMID 39265716)
- [Glucose co-treated with Palmitic Acid] results in decreased expression of COX4I1P1 mRNA (PMID 39265716)
- 2-(2,6-dimethyl-4-(3-(4-(methylthio)phenyl)-3-oxo-1-propenyl)phenoxyl)-2-methylpropanoic acid affects the reaction [[osteum co-treated with Palmitic Acid co-treated with Glucose co-treated with INS protein co-treated with TNF protein co-treated with IL1B protein co-treated with TNF protein] affects the expression of CPT1A mRNA] (PMID 32613381)
- Bezafibrate affects the reaction [[osteum co-treated with Palmitic Acid co-treated with Glucose co-treated with INS protein co-treated with TNF protein co-treated with IL1B protein co-treated with TNF protein] affects the expression of CPT1A mRNA] (PMID 32613381)
- Capsaicin promotes the reaction [Palmitic Acid results in increased expression of CPT1A mRNA] (PMID 21745629)
- Fenofibrate affects the reaction [[osteum co-treated with Palmitic Acid co-treated with Glucose co-treated with INS protein co-treated with TNF protein co-treated with IL1B protein co-treated with TNF protein] affects the expression of CPT1A mRNA] (PMID 32613381)
- isosilybin promotes the reaction [[Oleic Acid co-treated with Palmitic Acid] results in increased expression of CPT1A mRNA] (PMID 36347319)
- Ivermectin inhibits the reaction [Palmitic Acid results in increased expression of CPT1A mRNA] (PMID 30738135)
- lanifibranor affects the reaction [[osteum co-treated with Palmitic Acid co-treated with Glucose co-treated with INS protein co-treated with TNF protein co-treated with IL1B protein co-treated with TNF protein] affects the expression of CPT1A mRNA] (PMID 32613381)
- [Oleic Acid co-treated with Palmitic Acid] results in increased expression of CPT1A mRNA (PMID 36347319)
- [osteum co-treated with Palmitic Acid co-treated with Glucose co-treated with INS protein co-treated with TNF protein co-treated with IL1B protein co-treated with TNF protein] affects the expression of CPT1A mRNA (PMID 32613381)
- [Palmitic Acid co-treated with Oleic Acid co-treated with TNF protein] results in decreased expression of CPT1A protein (PMID 30547786)
- [Palmitic Acid co-treated with Oleic Acid co-treated with TNF protein] results in increased expression of CPT1A mRNA (PMID 30547786)
- [Palmitic Acid co-treated with Oleic Acid] results in decreased expression of CPT1A protein (PMID 30547786)
- [Palmitic Acid co-treated with Oleic Acid] results in increased expression of CPT1A mRNA (PMID 30547786, 39778647)
- Permethrin inhibits the reaction [Palmitic Acid results in increased expression of CPT1A mRNA] (PMID 30738135)
- Pioglitazone affects the reaction [[osteum co-treated with Palmitic Acid co-treated with Glucose co-treated with INS protein co-treated with TNF protein co-treated with IL1B protein co-treated with TNF protein] affects the expression of CPT1A mRNA] (PMID 32613381)
- (R)-2-(3-((benzoxazol-2-yl-d4 (3-(4-methoxyphenoxy-d7)propyl)amino)methyl)phenoxy) butanoic acid affects the reaction [[osteum co-treated with Palmitic Acid co-treated with Glucose co-treated with INS protein co-treated with TNF protein co-treated with IL1B protein co-treated with TNF protein] affects the expression of CPT1A mRNA] (PMID 32613381)
- Rosiglitazone affects the reaction [[osteum co-treated with Palmitic Acid co-treated with Glucose co-treated with INS protein co-treated with TNF protein co-treated with IL1B protein co-treated with TNF protein] affects the expression of CPT1A mRNA] (PMID 32613381)
- saroglitazar affects the reaction [[osteum co-treated with Palmitic Acid co-treated with Glucose co-treated with INS protein co-treated with TNF protein co-treated with IL1B protein co-treated with TNF protein] affects the expression of CPT1A mRNA] (PMID 32613381)
- Escin inhibits the reaction [[Palmitic Acid co-treated with Oleic Acid] results in decreased expression of CPT2 mRNA] (PMID 36905866)
- [Glucose co-treated with Palmitic Acid] results in decreased expression of CPT2 mRNA (PMID 39265716)
- [Palmitic Acid co-treated with Oleic Acid] results in decreased expression of CPT2 mRNA (PMID 36905866)
- [Palmitic Acid co-treated with Oleic Acid] affects the expression of CXCL10 mRNA (PMID 30547786)
- [Palmitic Acid co-treated with Oleic Acid] affects the expression of CXCL2 mRNA (PMID 30547786)
- [Palmitic Acid co-treated with Oleic Acid co-treated with TNF protein] affects the expression of CXCL2 mRNA (PMID 30547786)
- [Palmitic Acid co-treated with Oleic Acid] affects the expression of CXCL3 mRNA (PMID 30547786)
- [Palmitic Acid co-treated with Oleic Acid co-treated with TNF protein] affects the expression of CXCL3 mRNA (PMID 30547786)
- 2-(2,6-dimethyl-4-(3-(4-(methylthio)phenyl)-3-oxo-1-propenyl)phenoxyl)-2-methylpropanoic acid inhibits the reaction [[osteum co-treated with Palmitic Acid co-treated with Glucose co-treated with INS protein co-treated with TNF protein co-treated with IL1B protein co-treated with TNF protein] results in increased secretion of CXCL5 protein] (PMID 32613381)
- Bezafibrate inhibits the reaction [[osteum co-treated with Palmitic Acid co-treated with Glucose co-treated with INS protein co-treated with TNF protein co-treated with IL1B protein co-treated with TNF protein] results in increased secretion of CXCL5 protein] (PMID 32613381)
- lanifibranor inhibits the reaction [[osteum co-treated with Palmitic Acid co-treated with Glucose co-treated with INS protein co-treated with TNF protein co-treated with IL1B protein co-treated with TNF protein] results in increased secretion of CXCL5 protein] (PMID 32613381)
- [osteum co-treated with Palmitic Acid co-treated with Glucose co-treated with INS protein co-treated with TNF protein co-treated with IL1B protein co-treated with TNF protein] results in increased expression of CXCL5 mRNA (PMID 32613381)
- [osteum co-treated with Palmitic Acid co-treated with Glucose co-treated with INS protein co-treated with TNF protein co-treated with IL1B protein co-treated with TNF protein] results in increased secretion of CXCL5 protein (PMID 32613381)
- Pioglitazone inhibits the reaction [[osteum co-treated with Palmitic Acid co-treated with Glucose co-treated with INS protein co-treated with TNF protein co-treated with IL1B protein co-treated with TNF protein] results in increased secretion of CXCL5 protein] (PMID 32613381)
- (R)-2-(3-((benzoxazol-2-yl-d4 (3-(4-methoxyphenoxy-d7)propyl)amino)methyl)phenoxy) butanoic acid inhibits the reaction [[osteum co-treated with Palmitic Acid co-treated with Glucose co-treated with INS protein co-treated with TNF protein co-treated with IL1B protein co-treated with TNF protein] results in increased secretion of CXCL5 protein] (PMID 32613381)
- Rosiglitazone inhibits the reaction [[osteum co-treated with Palmitic Acid co-treated with Glucose co-treated with INS protein co-treated with TNF protein co-treated with IL1B protein co-treated with TNF protein] results in increased secretion of CXCL5 protein] (PMID 32613381)
- saroglitazar inhibits the reaction [[osteum co-treated with Palmitic Acid co-treated with Glucose co-treated with INS protein co-treated with TNF protein co-treated with IL1B protein co-treated with TNF protein] results in increased secretion of CXCL5 protein] (PMID 32613381)
- AICA ribonucleotide inhibits the reaction [Palmitic Acid results in increased expression of CXCL8 mRNA] (PMID 21745629)
- Bezafibrate inhibits the reaction [Palmitic Acid results in increased expression of CXCL8 mRNA] (PMID 21745629)
- Capsaicin inhibits the reaction [Palmitic Acid results in increased expression of CXCL8 mRNA] (PMID 21745629)
- N-(3-methoxyphenyl)-4-chlorocinnamanilide inhibits the reaction [Capsaicin inhibits the reaction [Palmitic Acid results in increased expression of CXCL8 mRNA]] (PMID 21745629)
- [Palmitic Acid co-treated with Oleic Acid co-treated with TNF protein] results in increased expression of CXCL8 mRNA (PMID 30547786)
- geraniol inhibits the reaction [Palmitic Acid results in increased expression of CYBB protein] (PMID 27107694)
- Fenofibrate inhibits the reaction [[Fructose co-treated with Palmitic Acid] results in increased expression of CYCS protein] (PMID 32730863)
- [Fructose co-treated with Palmitic Acid] results in increased expression of CYCS protein (PMID 32730863)
- [Palmitic Acid co-treated with Oleic Acid co-treated with TNF protein] results in increased expression of CYP24A1 mRNA (PMID 30547786)
- [Palmitic Acid co-treated with Oleic Acid] results in increased expression of CYP24A1 mRNA (PMID 30547786)
- [Palmitic Acid co-treated with Oleic Acid co-treated with TNF protein] results in increased expression of CYP26A1 mRNA (PMID 30547786)
- [Palmitic Acid co-treated with Oleic Acid] results in increased expression of CYP26A1 mRNA (PMID 30547786)
- [Palmitic Acid co-treated with Oleic Acid] results in increased expression of CYP26B1 mRNA (PMID 30547786)
- Coptidis rhizoma extract inhibits the reaction [[Oleic Acid co-treated with Palmitic Acid] results in increased expression of CYP7A1 mRNA] (PMID 38103844)
- [Oleic Acid co-treated with Palmitic Acid] results in increased expression of CYP7A1 mRNA (PMID 38103844)
- [Palmitic Acid co-treated with Arsenic] affects the expression of DAPK1 mRNA (PMID 33736254)
- 3-N-1(spermine)-7, 24-dihydroxy-5-cholestane 24-sulfate inhibits the reaction [[Palmitic Acid co-treated with Oleic Acid] results in increased expression of DDIT3 mRNA] (PMID 32369900)
- Ivermectin promotes the reaction [Palmitic Acid results in increased expression of DDIT3 protein] (PMID 30738135)
- [Palmitic Acid co-treated with Arsenic] results in increased expression of DDIT3 mRNA (PMID 33736254)
- [Palmitic Acid co-treated with Oleic Acid] results in increased expression of DDIT3 mRNA (PMID 32369900)
- Palmitic Acid results in increased expression of and affects the localization of DDIT3 protein (PMID 40023272)
- Permethrin inhibits the reaction [Palmitic Acid results in increased expression of DDIT3 mRNA] (PMID 30738135)
- [Palmitic Acid co-treated with Oleic Acid] affects the expression of DERL1 mRNA (PMID 30547786)
- [Palmitic Acid co-treated with Oleic Acid] results in increased expression of DGAT1 mRNA (PMID 39778647)
- [Oleic Acid co-treated with Palmitic Acid] results in decreased expression of DGAT2 mRNA (PMID 38092172)
- Fenofibrate inhibits the reaction [[Fructose co-treated with Palmitic Acid] results in increased expression of DNM1L protein] (PMID 32730863)
- [Fructose co-treated with Palmitic Acid] results in increased expression of DNM1L protein (PMID 32730863)
- [Palmitic Acid co-treated with Oleic Acid] affects the expression of DST mRNA (PMID 30547786)
- [Palmitic Acid co-treated with Oleic Acid co-treated with TNF protein] results in decreased expression of DST mRNA (PMID 30547786)
- [Palmitic Acid co-treated with Oleic Acid] affects the expression of DYNC1H1 mRNA (PMID 30547786)
- [Palmitic Acid co-treated with Oleic Acid co-treated with TNF protein] affects the expression of DYNC1H1 mRNA (PMID 30547786)
- [Palmitic Acid co-treated with Oleic Acid] affects the expression of DYNC1I1 mRNA (PMID 30547786)
- [Palmitic Acid co-treated with Oleic Acid co-treated with TNF protein] affects the expression of DYNC1I1 mRNA (PMID 30547786)
- Agmatine inhibits the reaction [Palmitic Acid results in decreased expression of EDN1 protein] (PMID 35747990)
- Agmatine inhibits the reaction [Palmitic Acid results in decreased expression of EDNRA protein] (PMID 35747990)
- albiflorin inhibits the reaction [[Palmitic Acid co-treated with Glucose] results in increased phosphorylation of EGFR protein] (PMID 37523837)
- Coptidis rhizoma extract inhibits the reaction [[Oleic Acid co-treated with Palmitic Acid] results in increased expression of EGFR protein] (PMID 38103844)
- [Oleic Acid co-treated with Palmitic Acid] results in increased expression of EGFR protein (PMID 38103844)
- [Palmitic Acid co-treated with Glucose] results in increased phosphorylation of EGFR protein (PMID 37523837)
- [Palmitic Acid co-treated with Oleic Acid] affects the expression of EGFR mRNA (PMID 30547786)
- zhenwu decoction inhibits the reaction [[Palmitic Acid co-treated with Glucose] results in increased phosphorylation of EGFR protein] (PMID 37523837)
- nuciferine inhibits the reaction [Palmitic Acid results in decreased expression of EHHADH mRNA] (PMID 30129056)
- PPARGC1A protein promotes the reaction [nuciferine inhibits the reaction [Palmitic Acid results in decreased expression of EHHADH mRNA]] (PMID 30129056)
- 3-N-1(spermine)-7, 24-dihydroxy-5-cholestane 24-sulfate inhibits the reaction [[Palmitic Acid co-treated with Oleic Acid] results in increased expression of EIF2AK3 mRNA] (PMID 32369900)
- [Palmitic Acid co-treated with Oleic Acid] affects the expression of EIF2AK3 mRNA (PMID 30547786)
- [Palmitic Acid co-treated with Oleic Acid] results in increased expression of EIF2AK3 mRNA (PMID 32369900)
- 2-(2,6-dimethyl-4-(3-(4-(methylthio)phenyl)-3-oxo-1-propenyl)phenoxyl)-2-methylpropanoic acid affects the reaction [[osteum co-treated with Palmitic Acid co-treated with Glucose co-treated with INS protein co-treated with TNF protein co-treated with IL1B protein co-treated with TNF protein] affects the expression of ELOVL6 mRNA] (PMID 32613381)
- lanifibranor affects the reaction [[osteum co-treated with Palmitic Acid co-treated with Glucose co-treated with INS protein co-treated with TNF protein co-treated with IL1B protein co-treated with TNF protein] affects the expression of ELOVL6 mRNA] (PMID 32613381)
- [osteum co-treated with Palmitic Acid co-treated with Glucose co-treated with INS protein co-treated with TNF protein co-treated with IL1B protein co-treated with TNF protein] affects the expression of ELOVL6 mRNA (PMID 32613381)
- [Palmitic Acid co-treated with Oleic Acid] affects the expression of ELOVL6 mRNA (PMID 30547786)
- (R)-2-(3-((benzoxazol-2-yl-d4 (3-(4-methoxyphenoxy-d7)propyl)amino)methyl)phenoxy) butanoic acid affects the reaction [[osteum co-treated with Palmitic Acid co-treated with Glucose co-treated with INS protein co-treated with TNF protein co-treated with IL1B protein co-treated with TNF protein] affects the expression of ELOVL6 mRNA] (PMID 32613381)
- Rosiglitazone affects the reaction [[osteum co-treated with Palmitic Acid co-treated with Glucose co-treated with INS protein co-treated with TNF protein co-treated with IL1B protein co-treated with TNF protein] affects the expression of ELOVL6 mRNA] (PMID 32613381)
- saroglitazar affects the reaction [[osteum co-treated with Palmitic Acid co-treated with Glucose co-treated with INS protein co-treated with TNF protein co-treated with IL1B protein co-treated with TNF protein] affects the expression of ELOVL6 mRNA] (PMID 32613381)
- [Palmitic Acid co-treated with Oleic Acid co-treated with TNF protein] affects the expression of ENO3 mRNA (PMID 30547786)
- [Palmitic Acid co-treated with Arsenic] affects the expression of ERCC1 mRNA (PMID 33736254)
- [Palmitic Acid co-treated with Oleic Acid co-treated with TNF protein] affects the expression of ERLIN1 mRNA (PMID 30547786)
- 3-N-1(spermine)-7, 24-dihydroxy-5-cholestane 24-sulfate inhibits the reaction [[Palmitic Acid co-treated with Oleic Acid] results in increased expression of ERN1 mRNA] (PMID 32369900)
- Deferoxamine promotes the reaction [Palmitic Acid results in increased phosphorylation of ERN1 protein] (PMID 32283200)
- ferric ammonium citrate inhibits the reaction [Palmitic Acid results in increased phosphorylation of ERN1 protein] (PMID 32283200)
- [Palmitic Acid co-treated with Oleic Acid] results in increased expression of ERN1 mRNA (PMID 32369900)
- Sirolimus inhibits the reaction [Palmitic Acid results in increased phosphorylation of ERN1 protein] (PMID 32283200)
- [Oleic Acid co-treated with Palmitic Acid] results in decreased expression of FABP1 mRNA (PMID 38092172)
- [Palmitic Acid co-treated with Oleic Acid] affects the expression of FABP1 mRNA (PMID 30547786)
- 3-(4-methylphenylsulfonyl)-2-propenenitrile inhibits the reaction [Palmitic Acid results in increased expression of FAS protein] (PMID 37769864)
- isosilybin inhibits the reaction [[Oleic Acid co-treated with Palmitic Acid] results in increased expression of FAS protein] (PMID 36347319)
- morroniside inhibits the reaction [Palmitic Acid results in increased expression of FAS protein] (PMID 37769864)
